Text mining of the figure suggests these Homo sapiens genes: ATN1, BAK1, STRADA, IRF6, NECTIN1, NR1I2, ATP6AP2, MAPK1, MAPK3, MAPK11, MAPK12, MAPK13, MAPK14, MAPK8, MAPK9, MAPK10, SP7, PSMA1, PSMA2, PSMA3, PSMA4, PSMA5, PSMA6, PSMA7, PSMA8, PSMB1, PSMB10, PSMB2, PSMB3, PSMB4, PSMB5, PSMB6, PSMB7, PSMB8, PSMB9, PSMC1, PSMC2, PSMC3, PSMC4, PSMC5, PSMC6, PSMD1, PSMD10, PSMD11, PSMD12, PSMD13, PSMD14, PSMD2, PSMD3, PSMD4, PSMD5, PSMD6, PSMD7, PSMD8, PSMD9, PSME1, PSME2, PSME3, PSMF1, SEM1, USP5

Caption: This figure illustrates the complex interactions between plant roots and beneficial microbes in the rhizosphere, focusing on microbial evasion of plant immune responses and the steps of rhizosphere colonization. The image is divided into four panels (A–D) that highlight different aspects of microbial colonization and immune modulation mechanisms. (A) Microbial recognition and evasion: this panel demonstrates how beneficial microbes evade plant immune recognition. Pathogen-associated molecular patterns (PAMPs), such as flagellin and chitin, are detected by plant receptors (e.g. FLS2, EFR, and LYK5). Certain microbial proteins (e.g. Ecp6) can mask or evade these responses, helping microbes avoid immune activation. (B) Immune signaling modulation: beneficial microbes can alter plant immune signaling. Nod factors, flagellin, and other MAMPs are detected by receptors, activating signaling cascades like MAPK and CDPK. This leads to the expression of defense genes, such as those for camalexin and glucosinolate, and the production of ROS via calcium (Ca²⁺) channels and respiratory burst oxidase homolog (RBOHD). (C) Colonization process: this panel outlines the colonization stages for nonsymbiotic bacteria, including chemotaxis, root attachment, biofilm formation, and endophytic penetration. Key steps involve sensing root exudates, selecting infection sites, and overcoming plant immunity, with microbial competition for scarce elements like iron and phosphorus also shown. (D) Effector-mediated immune suppression: this panel illustrates how bacterial and fungal effectors suppress plant immune responses. Bacterial effectors (e.g. NopL) and fungal small secreted proteins (SSPs, such as MiSSP7) interfere with host signaling pathways, such as SIPK, MPK4, and CDPK. This leads to changes in transcriptional regulation, influencing defense-related gene expression and promoting root colonization
Paper: Plant exudates-driven microbiome recruitment and assembly facilitates plant health management. Chang-Xin Yang, et al. FEMS Microbiol Rev. 2025;49(NA). PMC12007450, F2
Pathway figure: This figure illustrates the complex interactions between plant roots and beneficial microbes in the rhizosphere, focusing on microbial evasion of plant immune responses and the steps of rhizosphere colonization
